SBML model, repository ICB-DCM/solverstudy: neumann1

Organism: Homo sapiens

Compartments: default (size 1) GO:0005623

Species
- C3: initial 1.4434; UniProt P42574 CASP3
- C3*: symbol C3_star; initial 0; UniProt P42574 CASP3
- C8: initial 64.4765; UniProt Q14790 CASP8
- C8*: symbol C8_star; initial 0; UniProt Q14790 CASP8
- FL: initial 7.39856; UniProt O15519 CFLAR
- FS: initial 5.08392; UniProt O15519 CFLAR
- IKK: initial 5.77283; UniProt O15111 CHUK; UniProt O14920 IKBKB; UniProt Q9Y6K9 IKBKG
- L: initial 113.22; UniProt Q0VHD7. Initial concentration of anti-CD95 = 113.22nM is equivalent to 1500ng/ml. The model as such reproduces the figure 5D (black plot: i.e. anti-CD95=1500ng/ml). To obtain the blue (anti-CD95=500ng/ml) and red (250ng/ml) plot of figure 5D, the model parameter [L] (initial concentration of anti-CD95 [L]) should be set as 37.74nM and 18.87nM respectively.
- L:RF: symbol L_RF; initial 0; UniProt Q0VHD7; UniProt P25445 FAS; UniProt Q13158 FADD
- L:RF:C8: symbol L_RF_C8; initial 0; UniProt Q13158 FADD; UniProt P25445 FAS; UniProt Q14790 CASP8; UniProt Q0VHD7
- L:RF:C8:FS: symbol L_RF_C8_FS; initial 0; UniProt P25445 FAS; UniProt Q13158 FADD; UniProt Q14790 CASP8; UniProt O15519 CFLAR; UniProt Q0VHD7
- L:RF:FL: symbol L_RF_FL; initial 0; UniProt P25445 FAS; UniProt Q13158 FADD; UniProt O15519 CFLAR; UniProt Q0VHD7
- L:RF:FL:FL: symbol L_RF_FL_FL; initial 0; UniProt P25445 FAS; UniProt Q13158 FADD; UniProt O15519 CFLAR; UniProt Q0VHD7
- L:RF:FL:FS: symbol L_RF_FL_FS; initial 0; UniProt P25445 FAS; UniProt Q13158 FADD; UniProt O15519 CFLAR; UniProt Q0VHD7
- L:RF:FS: symbol L_RF_FS; initial 0; UniProt P25445 FAS; UniProt Q13158 FADD; UniProt O15519 CFLAR; UniProt Q0VHD7
- L:RF:FS:FS: symbol L_RF_FS_FS; initial 0; UniProt P25445 FAS; UniProt Q13158 FADD; UniProt O15519 CFLAR; UniProt Q0VHD7
- NF-kB:IkB: symbol NF_kB_IkB; initial 4.73955; UniProt P19838 NFKB1; UniProt P25963 NFKBIA; Reactome REACT_7272
- NF-kB:IkB:P: symbol NF_kB_IkB_P; initial 0; UniProt P19838 NFKB1; UniProt P25963 NFKBIA; Reactome REACT_7645; Reactome REACT_7108
- NF-kB*: symbol NF_kB_star; initial 0; UniProt P19838 NFKB1; GO:0071159
- RF: initial 91.2659; UniProt P25445 FAS; UniProt Q13158 FADD
- p43-FLIP: symbol p43_FLIP; initial 0; UniProt O15519 CFLAR
- p43-FLIP:IKK*: symbol p43_FLIP_IKK_star; initial 0
- p43/p41: symbol p43_p41; initial 0; UniProt Q14790 CASP8

Reactions
1. reaction_1 (protein complex formation): RF + L => L:RF
   rate = default * k1 * L * RF
   GO:0006461
2. reaction_10 (protein complex formation): FS + L:RF:FL => L:RF:FL:FS
   rate = default * k7 * L_RF_FL * FS
   GO:0006461
3. reaction_11 (protein complex formation): C8 + L:RF:FS => L:RF:C8:FS
   rate = default * k5 * L_RF_FS * C8
   GO:0006461
4. reaction_12 (protein complex formation): FL + L:RF:FS => L:RF:FL:FS
   rate = default * k6 * L_RF_FS * FL
   GO:0006461
5. reaction_13 (protein complex formation): FS + L:RF:FS => L:RF:FS:FS
   rate = default * k7 * L_RF_FS * FS
   GO:0006461
6. reaction_14: p43/p41 + p43/p41 => C8*
   rate = default * k8 * p43_p41 * p43_p41
7. reaction_15: C8* + C3 => C8* + C3*
   rate = default * k9 * C3 * C8_star
8. reaction_16: C3* + C8 => C3* + p43/p41
   rate = default * k10 * C8 * C3_star
9. reaction_17: C8* => (nothing)
   rate = default * k11 * C8_star
   GO:0030163
10. reaction_18: C3* => (nothing)
   rate = default * k12 * C3_star
   GO:0030163
11. reaction_19 (protein complex formation): IKK + p43-FLIP => p43-FLIP:IKK*
   rate = default * k13 * p43_FLIP * IKK
   GO:0006461
12. reaction_2 (protein complex formation): C8 + L:RF => L:RF:C8
   rate = default * k2 * L_RF * C8
   GO:0006461
13. reaction_20: p43-FLIP:IKK* + NF-kB:IkB => p43-FLIP:IKK* + NF-kB:IkB:P
   rate = default * k14 * NF_kB_IkB * p43_FLIP_IKK_star
   GO:0006468, GO:0008384, EC 2.7.11.10
14. reaction_21: NF-kB:IkB:P => NF-kB*
   rate = default * k15 * NF_kB_IkB_P
15. reaction_22: p43-FLIP:IKK* => (nothing)
   rate = default * k16 * p43_FLIP_IKK_star
   GO:0030163
16. reaction_23: NF-kB* => (nothing)
   rate = default * k17 * NF_kB_star
   GO:0030163
17. reaction_3 (protein complex formation): FL + L:RF => L:RF:FL
   rate = default * k3 * L_RF * FL
   GO:0006461
18. reaction_4 (protein complex formation): FS + L:RF => L:RF:FS
   rate = default * k4 * L_RF * FS
   GO:0006461
19. reaction_5: C8 + L:RF:C8 => p43/p41 + p43/p41
   rate = default * k5 * L_RF_C8 * C8
20. reaction_6: FL + L:RF:C8 => p43-FLIP
   rate = default * k6 * L_RF_C8 * FL
21. reaction_7 (protein complex formation): FS + L:RF:C8 => L:RF:C8:FS
   rate = default * k7 * L_RF_C8 * FS
   GO:0006461
22. reaction_8: C8 + L:RF:FL => p43-FLIP
   rate = default * k5 * L_RF_FL * C8
23. reaction_9 (protein complex formation): FL + L:RF:FL => L:RF:FL:FL
   rate = default * k6 * L_RF_FL * FL
   GO:0006461

Parameters
k1 = 1; k10 = 0.120526; k11 = 0.0289145; k12 = 0.150291; k13 = 0.000720426; k14 = 0.358822; k15 = 3.68416; k16 = 0.0222991; k17 = 0.0064182; k2 = 0.000127725; k3 = 0.669332; k4 = 1e-05
k5 = 0.000594657; k6 = 1; k7 = 0.887506; k8 = 0.000804438; k9 = 0.00224976